MNXR150641: pentalenene oxygenase

Reaction: pentalenene (MNXM1585) + 4 a reduced ferredoxin [iron-sulfur] cluster (MNXM169) + 4 H(+) (MNXM1) + 2 O2 (MNXM735438) = 4 an oxidized ferredoxin [iron-sulfur] cluster (MNXM178) + pentalen-13-al (MNXM733307) + 3 H2O (WATER)
Mass and charge balanced.
Compounds:
- pentalenene (MNXM1585; chebi:17251), C15H24, charge 0, SMILES CC1=C[C@@H]2CC(C)(C)C[C@@]23[C@H](C)CC[C@@H]13
- a reduced ferredoxin [iron-sulfur] cluster (MNXM169; metacycM:Reduced-ferredoxins), Fe2S2*8, charge 1, SMILES [*][*][Fe+2]1([*][*])[S-2][Fe+3]([*][*])([*][*])[S-2]1
- H(+) (MNXM1; mnx:PROTON), H, charge 1, SMILES [H+]
- O2 (MNXM735438; chebi:15379), O2, charge 0, SMILES O=O
- an oxidized ferredoxin [iron-sulfur] cluster (MNXM178; metacycM:Oxidized-ferredoxins), Fe2S2*8, charge 2, SMILES [*][*][Fe+3]1([*][*])[S-2][Fe+3]([*][*])([*][*])[S-2]1
- pentalen-13-al (MNXM733307; chebi:63244), C15H22O, charge 0, SMILES C[C@@H]1CC[C@H]2C(C=O)=C[C@@H]3CC(C)(C)C[C@@]132
- H2O (WATER; mnx:WATER), H2O, charge 0, SMILES [H]O[H]
EC numbers: 1.14.15.32 (pentalenene oxygenase)

The same reaction in each source database:
- MetaCyc RXN-13400: pentalenene + 2 dioxygen + 4 a reduced ferredoxin [iron-sulfur] cluster + 4 H+ => pentalen-13-al + 3 H2O + 4 an oxidized ferredoxin [iron-sulfur] cluster
